The Helicobacter Outer Membrane Porin (HOP) Family (TC 1.B.27)

Transporter Classification Database family. Class 1: Channels/Pores; subclass 1.B: β-Barrel Porins. 19 transport systems.

1.B.27.1.1  large channel porin, HopE (Lienlaf et al. 2010).
Example: HopE of Helicobacter pylori [Proteobacteria]
Substrates: molecule
Protein: Q9ZLD5 - HopE aka JHP0645 - Helicobacter pylori J99 (Campylobacter pylori J99) - 1 TMS - Cell outer membrane / Multi-pass membrane protein
PMIDs: 9923682
Pfam: PF01856

1.B.27.1.2  Putative outer membrane porin, HopK
Example: HopK of Helicobacter pylori [ε-Proteobacteria]
Substrates: molecule
Protein: G2M6R9 - Outer membrane protein HopK - Helicobacter pylori Puno120

1.B.27.1.3  Putative porin, HorG
Example: HorG of Helicobacter pylori [ε-Proteobacteria]
Substrates: molecule
Protein: J0IKF5 - Outer membrane protein HorG - Helicobacter pylori CPY6271 - 2 TMS

1.B.27.1.4  Putative porin, HomA
Example: HomA of Helicobacter pylori [ε-Proteobacteria]
Substrates: molecule
Protein: J0QKP1 - HomA - Helicobacter pylori Hp P-16

1.B.27.1.5  Outer membrane porin/adhesin, BabA (HopZ) (Peck et al. 1999). Exhibits phase variation (Kennemann et al. 2012).
Example: BabA of Helicobacter pylori [Proteobacteria]
Substrates: molecule
Protein: E6NML3 - Outer membrane protein BabA - Helicobacter pylori (strain F32) - 2 TMS

1.B.27.1.6  Outer membrane porin/adhesion, SabB or HopO of 623 aas (de Jonge et al. 2004).
Example: HopO of Helicobacter pylori [Proteobacteria]
Substrates: molecule
Protein: B6JLV4 - Outer membrane protein SabB/HopO - Helicobacter pylori (strain P12)

1.B.27.1.7  Outer membrane porin, HopF of 485 aas
Example: HopF of Helicobacter pylori [Proteobacteria]
Substrates: molecule
Protein: C7BY67 - Outer membrane protein HopF putative signal peptide - Helicobacter pylori (strain B38)

1.B.27.1.8  Outer membrane porin, HopV, of 248 aas (Lienlaf et al. 2010).
Example: HopV of Helicobacter pylori [Proteobacteria]
Substrates: molecule
Protein: A8BA89 - HopV - Helicobacter pylori - 3 TMS

1.B.27.1.9  Putative proin, HopK, of 284 aas
Example: HopK of Helicobacter cetorum [Proteobacteria]
Substrates: molecule
Protein: I0EQ77 - Outer membrane protein HopK - Helicobacter cetorum (strain ATCC BAA-540 / MIT 99-5656) - 2 TMS

1.B.27.1.10  SabA adhesion domain-containing protein of 711 aas. The extracellular domain is a conserved coiled-coil stem domain that connects to transmembrane beta-strands 1 and 2 (Coppens et al. 2018). SabA is 96% identical to LabA of the same organism (Paraskevopoulou et al. 2019). It is one of many porins found in Helicobacter pylori (Sedarat and Taylor-Robinson 2024).
Example: SabA of Helicobacter pylori
Substrates: molecule
Protein: D7FG51 - SabA_adhesion domain-containing protein - Helicobacter pylori (strain B8)

1.B.27.1.11  HopQ of 632 aas
Example: HopQ of Helicobacter pylori (Campylobacter pylori)
Substrates: molecule
Protein: Q8GDI6 - HopQ - Helicobacter pylori
Structures: 6GBH

1.B.27.1.12  HopZ of 666 aas
Example: HopZ of Helicobacter pylori (Campylobacter pylori)
Substrates: molecule
Protein: Q9S3I7 - HopZ protein - Helicobacter pylori - 2 TMS

1.B.27.1.13  Outer membrane porin, AlpA, of 517 aas with 1 N-terminal TMS. It is also indicated as an adhesin.
Example: AlpA of Heilcobacter pylori
Substrates: antimicrobial agent
Protein: A0PAQ8 - Adhesin - Helicobacter pylori (Campylobacter pylori) - 1 TMS

1.B.27.1.14  Outer membrane porin, BabB of 135 aas and 1 N-terminal TMS (Sedarat and Taylor-Robinson 2024).
Example: BabB of Helicobacter pylori
Substrates: antimicrobial agent
Protein: Q8GNV6 - BabB - Helicobacter pylori (Campylobacter pylori)

1.B.27.2.1  Putative porin (based on homology) of 222 aas, Hop-2.
Example: hop-2 of Helicobacter hepaticus [Proteobacteria]
Substrates: molecule
Protein: Q7VHZ9 - Uncharacterized protein - Helicobacter hepaticus (strain ATCC 51449 / 3B1) - 1 TMS

1.B.27.2.2  Putative porin (based on homology) of 209 aas, Omp30.
Example: Omp30 of Helicobacter hepaticus [Proteobacteria]
Substrates: molecule
Protein: Q7VFJ9 - Uncharacterized protein - Helicobacter hepaticus (strain ATCC 51449 / 3B1) - 1 TMS

1.B.27.2.3  Putative porin of 284 aas.
Example: Porin of Helicobacter pylori [Proteobacteria]
Substrates: molecule
Protein: R4Q7V2 - Membrane protein - Helicobacter pylori UM032 - 5 TMS

1.B.27.3.1  Putative porin of 213 aas
Example: Porin of Flavobacteria bacterium BAL38
Protein: EAZ96265.1 - hypothetical protein FBBAL38_02560 - Flavobacteria bacterium BAL38 - 1 TMS

1.B.27.3.2  OmpA family protein of 417 aas and 1 N-terminal TMS.
Example: OmpA-like protein of Flavobacterium sp. Root420
Protein: WP_056189178.1 - OmpA family protein - Flavobacterium sp. Root420